Reaction: S-adenosyl-L-homocysteine + H(+) + Glucuronoxylan 4-O-methyl-D-glucuronate = S-adenosyl-L-methionine + Glucuronoxylan D-glucuronate
Mass and charge balanced.

The same reaction in each source database:
- KEGG: S-Adenosyl-L-methionine + Glucuronoxylan D-glucuronate <=> S-Adenosyl-L-homocysteine + Glucuronoxylan 4-O-methyl-D-glucuronate

Names: S-adenosyl-L-methionine:glucuronoxylan-D-glucuronate 4-O-methyltransferase; glucuronoxylan 4-O-methyltransferase
EC numbers: 2.1.1.112 (glucuronoxylan 4-O-methyltransferase)
Source identifiers: KEGG R04332
MetaNetX MNXR108816
